Ageladine A
Rattus norvegicus, Comparative Toxicogenomics Database, MeSH C482289

Ageladine A results in decreased activity of protein:
- Dyrk1a (PMID 21413800)

Interactions in context:
- Ageladine A analog binds to and results in decreased activity of DYRK1A protein (PMID 21413800)

Effects on cell and tissue processes:
- Ageladine A analog results in decreased angiogenesis, in Aorta (PMID 21413800)
- Ageladine A results in decreased angiogenesis, in Aorta (PMID 21413800)
